1-Hexadecanoyl-2-(9Z-octadecenoyl)-sn-glycero-3-phosphoserine
KEGG compound C13880

[Properties]
  Formula: C40H76NO10P
  Exact mass: 761.5207
  Mol weight: 762.0059

[Classification]
  Lipids > GP  Glycerophospholipids > GP03 Glycerophosphoserines > GP0301 Diacylglycerophosphoserines

[Cross-references]
  PubChem: 854125
  ChEBI: 34086
  3DMET: B05666
  NIKKAJI: J778.707C
